Ortholog: C-C motif chemokine 22
KEGG ortholog K21095
Symbol: CCL22

Pathways
  Cytokine-cytokine receptor interaction (map04060)
  Viral protein interaction with cytokine and cytokine receptor (map04061)
  Chemokine signaling pathway (map04062)
  C-type lectin receptor signaling pathway (map04625)

Functional classification
  KEGG Orthology (KO) > Brite Hierarchies > Protein families: signaling and cellular processes > Cytokines and neuropeptides
  Cytokines and neuropeptides > Cytokines > Chemokines

Genes in model organisms
  Homo sapiens (human): CCL22
  Mus musculus (house mouse): Ccl22
  Rattus norvegicus (rat): Ccl22

References
  Godiska R et al. Human macrophage-derived chemokine (MDC), a novel chemoattractant for monocytes, monocyte-derived dendritic cells, and natural killer cells. J Exp Med 185:1595-604 (1997) PMID:9151897
